fatty acid β-oxidation V (unsaturated, odd number, di-isomerase-dependent)

Source: MetaCyc pathway diagram

Processes:
1. O2 + a (5Z)-alkan-5-enoyl-CoA => a (2E,5Z)-alka-2,5-dienoyl-CoA + hydrogen peroxide
   catalysed by: ACX4; AT1G06290 [peroxisome]; ACX1; fatty-acyl coenzyme A oxidase [peroxisome]; AT5G65110
2. a (2E,5Z)-alka-2,5-dienoyl-CoA => a (3E,5Z)-alka-3,5-dienoyl-CoA
   catalysed by: ECI2 [peroxisome]; Δ3-Δ2 -enoyl-CoA isomerase
3. a (3E,5Z)-alka-3,5-dienoyl-CoA => a (2E,4E)-alka-2,4-dienoyl-CoA
   catalysed by: delta3,5-delta2,4-dienoyl-CoA isomerase [peroxisome]; Δ3,5-Δ2,4-dienoyl-CoA isomerase [peroxisome]
4. NADPH + a (2E,4E)-alka-2,4-dienoyl-CoA => NADP+ + a (3E)-alk-3-enoyl-CoA
   catalysed by: 2,4-dienoyl-CoA reductase
5. a (3E)-alk-3-enoyl-CoA <=> a (2E)-alk-2-enoyl-CoA
   catalysed by: delta-3, delta2-enoyl-CoA isomerase; At4G14430; Δ3-Δ2 -enoyl-CoA isomerase; ECI2 [peroxisome]; multifunctional protein MFP II [glyoxysome]; MFP a [peroxisome]; AT1G65520; multifunctional protein MFP III; AT4G14440

Identifier: PWY-6837
